# mfm2

Organism: Schizosaccharomyces pombe
Source: Gene Ontology annotations (PomBase)

Activated targets (1):
- map3 (SPAC3F10.10c), pheromone M-factor receptor Map3: target of mating pheromone activity, experiment, during or as part of positive regulation of pheromone response MAPK cascade, PMID 8380233

Regulator gene: SPAC513.03, M-factor precursor Mfm2
